EC 2.3.1.41: beta-ketoacyl-[acyl-carrier-protein] synthase I (BRENDA) (part 3 of 4)

Protein in Staphylococcus aureus: fabH (P99159) (fabH (P99159): synthase III, gene fabH; fabH (P99159): strain ATCC 35556) [He 2002]; studied in [Qiu 2005, Morvan 2017]; methicillin-resistant and vancomycin-resistant strains [Wang 2007]
Natural substrates and products in Staphylococcus aureus: acyl-[acyl-carrier protein] + malonyl-[acyl-carrier protein] => 3-oxoacyl-[acyl-carrier protein] + CO2 + [acyl-carrier protein] (initiation of fatty acid biosynthesis) [He 2002]; acyl-[acyl-carrier protein] + malonyl-[acyl-carrier protein] => 3-oxoacyl-[acyl-carrier protein] + CO2 + [acyl-carrier protein] (part of fatty acid synthase II) [He 2002]; inhibition of FabH leads to loss of accumulation of acetoacetyl-ACP [Wang 2007]
Substrates and products in Staphylococcus aureus: acetyl-CoA + malonyl-[acyl-carrier protein] -> ? [He 2002]; acetyl-[acyl-carrier protein] + malonyl-[acyl-carrier protein] => acetoacyl-[acyl-carrier protein] + CO2 + [acyl-carrier protein] (synthase III) [He 2002]; butyryl-CoA + malonyl-[acyl-carrier protein] -> ? [He 2002]; butyryl-[acyl-carrier protein] + malonyl-[acyl-carrier protein] -> beta-ketohexanoyl-[acyl-carrier protein] + CO2 + [acyl-carrier protein] (synthase III) [He 2002]; isobutyryl-CoA + malonyl-[acyl-carrier protein] -> ? (synthase III) [He 2002]; saturated acyl-[acyl-carrier protein] + malonyl-[acyl-carrier protein] => 3-oxoacyl-[acyl-carrier protein] + CO2 + [acyl-carrier protein] [He 2002]; rank of activity in decreasing order: isobutyryl-CoA, hexanoyl-CoA, butyryl-CoA, isovaleryl-CoA, acetyl-CoA [Qiu 2005]; FabH produces C14 long-chain beta-ketoacyl-ACP [Wang 2007]
Inhibitors (-) in Staphylococcus aureus: 4-phenyl-5-phenylimino-[1,2,4]dithiazolidin-3-one (i.e. HR19; strong, synthase III) [He 2002]; 5-chloro-4-phenyl-[1,2]-dithiol-3-one (complete inhibition at 0.01 nM, synthase III; i.e. HR12) [He 2002]; cerulenin (weak, synthase III) [He 2002]; thiolactomycin (synthase III; weak) [He 2002]; in vivo inhibition assays, no inhibition by platensimycin [Wang 2007]; platencin (exhibits a broad-spectrum Gram-positive antibacterial activity through inhibition of fatty acid biosynthesis, targets the two essential proteins, beta-ketoacyl-[acyl carrier protein] synthase II and III, i.e. FabF and FabH, purified FabH IC50: 0.016 mM, overview) [Wang 2007]; BABX [Morvan 2017]; cerulenin [Morvan 2017]; fasamycin A [Morvan 2017]; fasamycin B [Morvan 2017]; phomallenic acid C [Morvan 2017]; platensimycin [Morvan 2017]; thiolactomycin [Morvan 2017]; thiotetromycin [Morvan 2017]
IC50 in Staphylococcus aureus: 0.016 mM for platencin (exhibits a broad-spectrum Gram-positive antibacterial activity through inhibition of fatty acid biosynthesis, targets the two essential proteins, beta-ketoacyl-[acyl carrier protein] synthase II and III, i.e. FabF and FabH, purified FabH IC50: 0.016 mM, o) [Wang 2007]
KM in Staphylococcus aureus: 0.00032 mM for isobutyryl-CoA (synthase III) [He 2002]; 0.00232 mM for butyryl-CoA (synthase III) [He 2002]; 0.00618 mM for acetyl-CoA (synthase III) [He 2002]
Specific activity in Staphylococcus aureus: development of an elongation assay with FabF, EC 2.3.1.179, and FabH [Wang 2007]
Subunits in Staphylococcus aureus: dimer (2 * 37000, recombinant synthase III, SDS-PAGE) [He 2002]
Molecular weight in Staphylococcus aureus: amino acid sequence alignment [He 2002]; 37000 Da (2 * 37000, recombinant synthase III, SDS-PAGE) [He 2002]; 67600 Da (gel filtration) [He 2002]
pH optimum in Staphylococcus aureus: 7.2 (synthase III) [He 2002]; 7 (assay at) [Wang 2007]
pH range in Staphylococcus aureus: 5.8-8 (synthase III) [He 2002]
Temperature optimum in Staphylococcus aureus: 30 °C (assay at) [Wang 2007]
Cloning in Staphylococcus aureus: synthase III, overexpression of His-tagged FabH in Escherichia coli BL21 (DE3) [He 2002]
Purification in Staphylococcus aureus: recombinant His-tagged synthase III from E. coli [He 2002]
Application in Staphylococcus aureus: pharmacology (synthase III is a target for drug development against multi-drug resistant strains) [He 2002]; drug development (the enzyme is a target for antibacterial drugs) [Wang 2007]
Names used in Staphylococcus aureus: beta-ketoacyl-[acyl carrier protein (ACP)] synthase III [Wang 2007]; FabH [Wang 2007]; B-ketoacyl-ACP synthase I [Morvan 2017]; FabB [Morvan 2017]

Protein in Plasmodium falciparum: FabF/FabH; gene fabBF, encoding the only elongating beta-ketoacyl-ACP synthase in the organism [Lack 2006]
Natural substrates and products in Plasmodium falciparum: acyl-[acyl-carrier protein] + malonyl-[acyl-carrier protein] -> 3-oxoacyl-[acyl-carrier protein] + CO2 + [acyl-carrier protein] [Lack 2006]
Substrates and products in Plasmodium falciparum: acyl-[acyl-carrier protein] + malonyl-[acyl-carrier protein] -> 3-oxoacyl-[acyl-carrier protein] + CO2 + [acyl-carrier protein] (C4 to C14 acyl-[ACP]s, the enzyme readily elongates C4:0-through C10:0-PfACPs, has significantly less activity with C12:0- and C14:0-ACPs, and no capacity for elongation of C16:0-ACP and C18:0-ACP) [Lack 2006]; C10-[acyl-carrier protein] + malonyl-[acyl-carrier protein] -> C12-[acyl-carrier protein] + CO2 + [acyl-carrier protein] [Lack 2006]; C12-[acyl-carrier protein] + malonyl-[acyl-carrier protein] -> C14-[acyl-carrier protein] + CO2 + [acyl-carrier protein] [Lack 2006]; C14-[acyl-carrier protein] + malonyl-[acyl-carrier protein] -> C16-[acyl-carrier protein] + CO2 + [acyl-carrier protein] [Lack 2006]; C4-[acyl-carrier protein] + malonyl-[acyl-carrier protein] -> C6-[acyl-carrier protein] + CO2 + [acyl-carrier protein] [Lack 2006]; C6-[acyl-carrier protein] + malonyl-[acyl-carrier protein] -> C8-[acyl-carrier protein] + CO2 + [acyl-carrier protein] (best substrate) [Lack 2006]; C8-[acyl-carrier protein] + malonyl-[acyl-carrier protein] -> C10-[acyl-carrier protein] + CO2 + [acyl-carrier protein] [Lack 2006]
Inhibitors (-) in Plasmodium falciparum: cerulenin (irreversible inhibition, IC50: 0.0158 mM) [Lack 2006]; thiolactomycin (competitive inhibition, IC50: 0.0236 mM) [Lack 2006]
Ki in Plasmodium falciparum: 0.01 mM for thiolactomycin (pH 7.5, 37°C, recombinant enzyme) [Lack 2006]
IC50 in Plasmodium falciparum: 0.0158 mM for cerulenin (irreversible inhibition, IC50: 0.0158 mM) [Lack 2006]; 0.0236 mM for thiolactomycin (competitive inhibition, IC50: 0.0236 mM) [Lack 2006]
KM in Plasmodium falciparum: kinetics [Lack 2006]; 0.116 mM for C6-[acyl-carrier protein] (pH 7.5, 37°C, recombinant enzyme) [Lack 2006]; 0.196 mM for C12-[acyl-carrier protein] (pH 7.5, 37°C, recombinant enzyme) [Lack 2006]; 0.198 mM for C8-[acyl-carrier protein] (pH 7.5, 37°C, recombinant enzyme) [Lack 2006]; 0.211 mM for C4-[acyl-carrier protein] (pH 7.5, 37°C, recombinant enzyme) [Lack 2006]; 0.403 mM for C10-[acyl-carrier protein] (pH 7.5, 37°C, recombinant enzyme) [Lack 2006]; 0.437 mM for C14-[acyl-carrier protein] (pH 7.5, 37°C, recombinant enzyme) [Lack 2006]
kcat in Plasmodium falciparum: 0.69 s-1 for dodecanoyl-[acyl-carrier protein] (pH 7.5, 37°C, recombinant enzyme) [Lack 2006]; 0.69 s-1 for C12-[acyl-carrier protein] (pH 7.5, 37°C, recombinant enzyme) [Lack 2006]; 0.96 s-1 for hexanoyl-[acyl-carrier protein] (pH 7.5, 37°C, recombinant enzyme) [Lack 2006]; 0.96 s-1 for C6-[acyl-carrier protein] (pH 7.5, 37°C, recombinant enzyme) [Lack 2006]; 1.28 s-1 for tetradecanoyl-[acyl-carrier protein] (pH 7.5, 37°C, recombinant enzyme) [Lack 2006]; 1.28 s-1 for C14-[acyl-carrier protein] (pH 7.5, 37°C, recombinant enzyme) [Lack 2006]; 1.32 s-1 for butyryl-[acyl-carrier protein] (pH 7.5, 37°C, recombinant enzyme) [Lack 2006]; 1.32 s-1 for C4-[acyl-carrier protein] (pH 7.5, 37°C, recombinant enzyme) [Lack 2006]; 1.63 s-1 for octanoyl-[acyl-carrier protein] (pH 7.5, 37°C, recombinant enzyme) [Lack 2006]; 1.63 s-1 for C8-[acyl-carrier protein] (pH 7.5, 37°C, recombinant enzyme) [Lack 2006]; 3.07 s-1 for decanoyl-[acyl-carrier protein] (pH 7.5, 37°C, recombinant enzyme) [Lack 2006]; 3.07 s-1 for C10-[acyl-carrier protein] (pH 7.5, 37°C, recombinant enzyme) [Lack 2006]
Specific activity in Plasmodium falciparum: 0.105 µmol/min/mg (purified recombinant enzyme with substrate C6-[acyl-carrier-protein]) [Lack 2006]
pH optimum in Plasmodium falciparum: 7.5 (assay at) [Lack 2006]
Temperature optimum in Plasmodium falciparum: 37 °C (assay at) [Lack 2006]
Cloning in Plasmodium falciparum: gene fabBF, DNA and amino acid sequence determination and analysis, sequence comparisons, expression of the soluble NusA-fusion protein FabBF in Escherichia coli strain BL21(DE3) [Lack 2006]
Purification in Plasmodium falciparum: recombinant soluble NusA-fusion protein FabBF from Escherichia coli strain BL21(DE3) by and gel filtration [Lack 2006]
Application in Plasmodium falciparum: drug development (the enzyme is a target for antibacterial drugs) [Lack 2006]
Names used in Plasmodium falciparum: elongating beta-ketoacyl-acyl carrier protein synthase [Lack 2006]; FabBF [Lack 2006]

Protein in Streptomyces glaucescens: synthase III, gene fabH [Han 1998, Smirnova 2001]
Reaction and mechanism in Streptomyces glaucescens: an acyl-[acyl-carrier protein] + a malonyl-[acyl-carrier protein] = a 3-oxoacyl-[acyl-carrier protein] + CO2 + an [acyl-carrier protein] (active site cysteine) [Smirnova 2001]
Natural substrates and products in Streptomyces glaucescens: acyl-[acyl-carrier protein] + malonyl-[acyl-carrier protein] -> 3-oxoacyl-[acyl-carrier protein] + CO2 + [acyl-carrier protein] (initiation of both straight- and branched-chain fatty acid biosynthesis resulting in a wide variety of produced fatty acids in vivo) [Han 1998, Smirnova 2001]
Substrates and products in Streptomyces glaucescens: acetyl-CoA + malonyl-[acyl-carrier protein] -> ? [Han 1998]; acetyl-[acyl-carrier protein] + malonyl-[acyl-carrier protein] -> acetoacyl-[acyl-carrier protein] + CO2 + [acyl-carrier protein] (synthase III) [Han 1998]; butyryl-[acyl-carrier protein] + malonyl-[acyl-carrier protein] -> beta-ketohexanoyl-[acyl-carrier protein] + CO2 + [acyl-carrier protein] (synthase III) [Han 1998]; isobutyryl-CoA + malonyl-[acyl-carrier protein] -> ? (synthase III) [Han 1998, Smirnova 2001]; malonyl-CoA-CO2 exchange reaction [Han 1998]; saturated acyl-[acyl-carrier protein] + malonyl-[acyl-carrier protein] -> 3-oxoacyl-[acyl-carrier protein] + CO2 + [acyl-carrier protein] (substrate specificity, overview) [Han 1998, Smirnova 2001]; saturated acyl-[acyl-carrier protein] + malonyl-[acyl-carrier protein] -> 3-oxoacyl-[acyl-carrier protein] + CO2 + [acyl-carrier protein] (synthase III, broad specificity) [Han 1998, Smirnova 2001]; isobutyryl-CoA + malonyl-[acyl-carrier protein] -> ? (isobutyryl-CoA is a precursor of branched-chain fatty acid synthesis) [Smirnova 2001]; malonyl-[acyl-carrier protein] -> acetyl-[acyl-carrier protein] + CO2 [Smirnova 2001]
Inhibitors (-) in Streptomyces glaucescens: thiolactomycin (synthase III) [Han 1998]; butyryl-CoA (synthase III mutants C122Aand C122Q: inhibition of decarboxylation activity in presence of) [Smirnova 2001]; isobutyryl-CoA (synthase III mutants C122Aand C122Q: inhibition of decarboxylation activity in presence of) [Smirnova 2001]
KM in Streptomyces glaucescens: 0.00041 mM for isobutyryl-CoA (synthase III) [Han 1998]; 0.00071 mM for butyryl-CoA (synthase III) [Han 1998]; 0.0024 mM for acetyl-CoA (synthase III) [Han 1998]; 0.0037 mM for malonyl-[acyl-carrier protein] (synthase III) [Han 1998]
Variants in Streptomyces glaucescens: C122A (site-directed mutagenesis, 75% enhanced production of straight-chain fatty acids relative to branched-chain fatty acids compared to wild-type) [Smirnova 2001]; C122Q (site-directed mutagenesis, 500% enhanced production of straight-chain fatty acids relative to branched-chain fatty acids compared to wild-type) [Smirnova 2001]; C122S (site-directed mutagenesis, enhanced production of straight-chain fatty acids relative to branched-chain fatty acids compared to wild-type) [Smirnova 2001]
Subunits in Streptomyces glaucescens: dimer (2 * 37000, recombinant synthase III, SDS-PAGE) [Han 1998]
Molecular weight in Streptomyces glaucescens: 37000 Da (2 * 37000, recombinant synthase III, SDS-PAGE) [Han 1998]; 72000 Da (recombinant enzyme, gel filtration) [Han 1998]
pH optimum in Streptomyces glaucescens: 6.6-7.7 (synthase III) [Han 1998]; 7 (assay at) [Han 1998]
Temperature optimum in Streptomyces glaucescens: 30 °C (assay at) [Han 1998]
Cloning in Streptomyces glaucescens: overexpression of fabH in Escherichia coli as His-tagged protein, synthase III [Han 1998]; plasmid-based expression of synthase III wild-type and mutants in Streptomyces glaucescens and His-tagged in Escherichia coli [Smirnova 2001]
Purification in Streptomyces glaucescens: recombinant from E. coli as His-tagged protein [Han 1998, Smirnova 2001]; wild-type and mutants [Smirnova 2001]
Names used in Streptomyces glaucescens: KAS [Han 1998, Smirnova 2001]; enzyme shows also acetyl coenzyme A-acyl-carrier-protein transacylase activity EC 2.3.1.38, 12% compared to beta-keto-[acyl-carrier-protein] synthase activity EC 2.3.1.41 [Han 1998]

Protein in Brassica napus: synthase I and II [MacKintosh 1989a, MacKintosh 1989b]; cv. Westar [Verwoert 1995]
Natural substrates and products in Brassica napus: acyl-[acyl-carrier protein] + malonyl-[acyl-carrier protein] <=> 3-oxoacyl-[acyl-carrier protein] + CO2 + [acyl-carrier protein] (involved in biosynthesis of saturated fatty acids) [MacKintosh 1989a]; acyl-[acyl-carrier protein] + malonyl-[acyl-carrier protein] -> 3-oxoacyl-[acyl-carrier protein] + CO2 + [acyl-carrier protein] (involved in biosynthesis of unsaturated and saturated fatty acids) [Verwoert 1995]
Substrates and products in Brassica napus: saturated acyl-[acyl-carrier protein] + malonyl-[acyl-carrier protein] <=> 3-oxoacyl-[acyl-carrier protein] + CO2 + [acyl-carrier protein] [MacKintosh 1989a]; hexadecanoyl-[acyl-carrier protein] + malonyl-[acyl-carrier protein] -> 3-oxooctadecanoyl-[acyl-carrier protein] + CO2 + [acyl-carrier protein] (i.e. palmitoyl-[acyl-carrier-protein]) [MacKintosh 1989b]; hexanoyl-[acyl-carrier protein] + malonyl-[acyl-carrier protein] -> 3-oxooctanoyl-[acyl-carrier protein] + CO2 + [acyl-carrier protein] [MacKintosh 1989b]; octadecanoyl-[acyl-carrier protein] + malonyl-[acyl-carrier protein] -> 3-oxoeicosanoyl-[acyl-carrier protein] + CO2 + [acyl-carrier protein] (synthase I and II) [MacKintosh 1989b]; saturated acyl-[acyl-carrier protein] + malonyl-[acyl-carrier protein] -> 3-oxoacyl-[acyl-carrier protein] + CO2 + [acyl-carrier protein] [MacKintosh 1989b]; saturated acyl-[acyl-carrier protein] + malonyl-[acyl-carrier protein] -> 3-oxoacyl-[acyl-carrier protein] + CO2 + [acyl-carrier protein] (fatty acid composition of Brassica napus wild-type and transgenic plants overexpressing the E. coli synthase III) [Verwoert 1995]
Inhibitors (-) in Brassica napus: cerulenin (no inhibition) [MacKintosh 1989b]
Specific activity in Brassica napus: 0.8 µmol/min/mg (purified synthase I) [MacKintosh 1989a]; wild-type and transgenic Brassica napus plants, expressing the E. coli synthase III [Verwoert 1995]
Source tissue in Brassica napus: seed (germinating) [MacKintosh 1989a, MacKintosh 1989b]
Variants in Brassica napus: transformation of Brassica napus via Agrobacterium tumefaciens infection with binary vector overexpressing Escherichia coli fabH gene, targeted expression in cytoplasm and plastids is seed specific, modified fatty acid profile of seed oil [Verwoert 1995]
Subunits in Brassica napus: dimer (2 * 43000, SDS-PAGE) [MacKintosh 1989a, MacKintosh 1989b]
Molecular weight in Brassica napus: 43000 Da (2 * 43000, SDS-PAGE) [MacKintosh 1989a, MacKintosh 1989b]; 86700 Da (synthase I, gel filtration) [MacKintosh 1989a, MacKintosh 1989b]; 87800 Da (synthase II, gel filtration) [MacKintosh 1989a]; 87400 Da (synthase II, gel filtration) [MacKintosh 1989b]
pH optimum in Brassica napus: 6.3 [MacKintosh 1989b]
pH range in Brassica napus: 5.6-7.2 (synthase II, about half-maximal activity at pH 5.6 and pH 7.2) [MacKintosh 1989b]; 5.9-6.8 (synthase I, about half-maximal activity at pH 5.9 and pH 6.8) [MacKintosh 1989b]
Temperature optimum in Brassica napus: 37 °C (assay at) [MacKintosh 1989b]
Stability in Brassica napus: unstable during purification [MacKintosh 1989a]; dithiothreitol stabilizes [MacKintosh 1989b]; proteinase inhibitors stabilize during purification [MacKintosh 1989b]; Triton X-100 facilitates extraction from oil seeds [MacKintosh 1989b]
Storage in Brassica napus: -70° to -20°C, 90% loss of activity within 7 days [MacKintosh 1989b]
Purification in Brassica napus: synthases I and II [MacKintosh 1989a]
Names used in Brassica napus: KAS [Verwoert 1995]

Protein in Synechocystis sp.: synthase II [Val 2000]; isozyme II [Moche 2001]
Reaction and mechanism in Synechocystis sp.: an acyl-[acyl-carrier protein] + a malonyl-[acyl-carrier protein] = a 3-oxoacyl-[acyl-carrier protein] + CO2 + an [acyl-carrier protein] (active site cysteine) [Val 2000, Moche 2001]; an acyl-[acyl-carrier protein] + a malonyl-[acyl-carrier protein] = a 3-oxoacyl-[acyl-carrier protein] + CO2 + an [acyl-carrier protein] (structure of active site, substrate binding pocket, and subunit structure in relation to substrate specificity of the 3 isozyme types) [Moche 2001]
Substrates and products in Synechocystis sp.: hexanoyl-[acyl-carrier protein] + malonyl-[acyl-carrier protein] -> 3-oxooctanoyl-[acyl-carrier protein] + CO2 + [acyl-carrier protein] [Val 2000]; octanoyl-[acyl-carrier protein] + malonyl-[acyl-carrier protein] -> 3-oxodecanoyl-[acyl-carrier protein] + CO2 + [acyl-carrier protein] [Val 2000]; saturated acyl-[acyl-carrier protein] + malonyl-[acyl-carrier protein] -> 3-oxoacyl-[acyl-carrier protein] + CO2 + [acyl-carrier protein] [Val 2000]; saturated acyl-[acyl-carrier protein] + malonyl-[acyl-carrier protein] <=> 3-oxoacyl-[acyl-carrier protein] + CO2 + [acyl-carrier protein] [Moche 2001]
Inhibitors (-) in Synechocystis sp.: cerulenin (12-carbon mycotoxin, irreversible inhibition, binding motif; at 0.05 mM: wild-type is completely inactivated, mutant I108F and A193M show only 10% reduced activity) [Val 2000]
Variants in Synechocystis sp.: A193M (site-directed mutagenesis, hydrophobic acyl-binding pocket is decreased in size by 2.55fold, 12fold reduced catalytic activity) [Val 2000]; I108F (site-directed mutagenesis, hydrophobic acyl-binding pocket is decreased in size by 1.75fold, 38fold reduced catalytic activity towards octanoyl-[acyl-carrier-protein] compared to the activity towards hexanoy-[acyl-carrier-protein]) [Val 2000]
Subunits in Synechocystis sp.: dimer (crystal structure analysis of subunits) [Moche 2001]
Crystal structure in Synechocystis sp.: hanging drop vapour diffusion method, protein solution: 25 mM Tris-HCl, pH 8.0, 300 mM NaCl, 75 mM imidazole, reservoir solution: 0.085 M tri-sodium citrate, 0.17 M ammonium acetate, 22% w/v polyethylene glycol 4000, 15% v/v glycerol as cryo-protectant, 15% w/v 1,2,3-heptanetriol, x-ray structure analysis, three-dimensional model [Moche 2001]
Cloning in Synechocystis sp.: expression of wild-type and mutant synthase II in Escherichia coli [Val 2000]; expression in Escherichia coli [Moche 2001]
Purification in Synechocystis sp.: synthase II, recombinant from E. coli [Val 2000]
Application in Synechocystis sp.: medicine (target for the development of drugs for the treatment of cancer and tuberculosis) [Val 2000, Moche 2001]; nutrition (target for the engineering of plant seed oils) [Val 2000, Moche 2001]; pharmacology (target for the development of drugs for the treatment of cancer and tuberculosis, involved in biosynthesis of precursors of pharmacological agents) [Val 2000, Moche 2001]
Names used in Synechocystis sp.: KAS [Val 2000, Moche 2001]; 3 structural classes of condensing enzymes [Moche 2001]

Protein in Nicotiana tabacum: A0A3G1E3Q4, A0A3G1E3S8 [Yang 2016]
Natural substrates and products in Nicotiana tabacum: an acyl-[acyl-carrier protein] + a malonyl-[acyl-carrier protein] -> a 3-oxoacyl-[acyl-carrier protein] + CO2 + an [acyl-carrier protein] [Yang 2016]
Function in Nicotiana tabacum: malfunction (gene-silenced lines of isoform KASI-1 exhibit distinct phenotypic features such as slightly variegated leaves and reduction of the fatty acid content in leaves) [Yang 2016]; malfunction (the silencing of isoform KASI-2 gene has no discernibly altered phenotypes compared to wild type) [Yang 2016]; physiological function (enzyme overexpression of isoform KASI-1 in tobacco changes the fatty acid content in leaves) [Yang 2016]; physiological function (overexpressed tobacco lines of KASI-2 exhibit distinct phenotypic features such as slightly variegated leaves and reduction of the fatty acid content in leaves) [Yang 2016]
Source tissue in Nicotiana tabacum: carpel (highest expression) [Yang 2016]; flower (high expression) [Yang 2016]; leaf [Yang 2016]; petal [Yang 2016]; petal (high expression) [Yang 2016]; root [Yang 2016]; seed [Yang 2016]; sepal [Yang 2016]; stamen [Yang 2016]; stem [Yang 2016]
Names used in Nicotiana tabacum: 3-ketoacyl-ACP synthase [Yang 2016]; 3-ketoacyl-acyl-carrier protein synthase I [Yang 2016]; beta-ketoacyl-acyl carrier protein synthase I [Yang 2016]; KASI-1 (isoform) [Yang 2016]; KASI-2 (isoform) [Yang 2016]

Protein in Arabidopsis thaliana: KAS (Q8L3X9) [Olsen 2004]; KAS (Q8L3X9) (expression in Escherichia coli) [Yasuno 2004]; KAS1 (P52410) [Wu 2010]
Substrates and products in Arabidopsis thaliana: acyl-[acyl-carrier protein] + malonyl-[acyl-carrier protein] -> 3-oxoacyl-[acyl-carrier protein] + CO2 + [acyl-carrier protein] [Yasuno 2004]; no substrate: acetyl-[acyl-carrier protein] [Yasuno 2004]; decanoyl-ACP + malonyl-ACP -> ? [Wu 2010]
Inhibitors (-) in Arabidopsis thaliana: cerulenin [Olsen 2004, Yasuno 2004]
Specific activity in Arabidopsis thaliana: enzyme from fresh extract synthesizes prominent amounts of C14 and C16 acyl chains. After storage at -20°C for one or several weeks, enzyme synthesizes predominantly C8 acyl chains [Yasuno 2004]
Function in Arabidopsis thaliana: physiological function (crucial for fatty acid synthesis, deficiency results in semidwarf and variegated leaves, in a mutant chloroplast division is arrested at early developmental stages of rosette leaves) [Wu 2010]
Localisation in Arabidopsis thaliana: mitochondrion [Yasuno 2004]
Source tissue in Arabidopsis thaliana: rosette leaf (also found in 7-d-old seedling, root, flower, young silique, embryos at late cotyledon stage and stalk) [Wu 2010]
Post-translational modification in Arabidopsis thaliana: proteolytic modification (20 amino acid mitochondrial targeting sequence) [Yasuno 2004]
Subunits in Arabidopsis thaliana: dimer (crystallization data) [Olsen 2004]; x * 47000, SDS-PAGE [Yasuno 2004]
Molecular weight in Arabidopsis thaliana: 47000 Da (x * 47000, SDS-PAGE) [Yasuno 2004]
Storage in Arabidopsis thaliana: 0°C, unstable in crude extracts lacking glycerol. Enzyme from fresh extract synthesizes prominent amounts of C14 and C16 acyl chains. After storage at -20°C for one or several weeks, enzyme synthesizes predominantly C8 acyl chains [Yasuno 2004]
Cloning in Arabidopsis thaliana: complements KAS II defect in Escherichia coli [Yasuno 2004]
Purification in Arabidopsis thaliana: recombinant enzyme [Yasuno 2004]
Names used in Arabidopsis thaliana: beta-ketoacyl-ACP-synthase [Olsen 2004]; beta-ketoacyl-[acyl-carrier-protein] synthase I [Wu 2010]

Protein in Rattus norvegicus: studied in [Witkowski 2002, Rendina 2005]
Reaction and mechanism in Rattus norvegicus: an acyl-[acyl-carrier protein] + a malonyl-[acyl-carrier protein] = a 3-oxoacyl-[acyl-carrier protein] + CO2 + an [acyl-carrier protein] (mechanism) [Witkowski 2002]; an acyl-[acyl-carrier protein] + a malonyl-[acyl-carrier protein] = a 3-oxoacyl-[acyl-carrier protein] + CO2 + an [acyl-carrier protein] (active site cysteine) [Witkowski 2002]
Substrates and products in Rattus norvegicus: saturated acyl-[acyl-carrier protein] + malonyl-[acyl-carrier protein] -> 3-oxoacyl-[acyl-carrier protein] + CO2 + [acyl-carrier protein] [Witkowski 2002]; acetyl-CoA + malonyl-CoA -> 3-oxobutyryl-CoA + CoA (product: formation of about 1% triacetic acid lactone) [Rendina 2005]
Inhibitors (-) in Rattus norvegicus: iodoacetamide (kinetics) [Witkowski 2002]; C75 (a synthetic inhibitor of fatty acid synthase, inhibits also the beta-ketoacyl synthase, not in simple first order rate reaction, C75 is a competitive, irreversible inhibitor of the overall reaction, the beta-ketoacyl synthase activity and the enoyl reductase activity substrates do not protect the thioesterase activity of rat liver FAS from inactivation by C75, but malonyl-CoA and acetyl-CoA protect the FAS beta-ketoacyl synthase reaction from inactivation by C75 in a competitive manner, overview) [Rendina 2005]; cerulenin (specific inhibition of the enzyme) [Rendina 2005]
Ki in Rattus norvegicus: inhibition kinetics [Rendina 2005]; 16 mM for C75 (pH 7.0, 22°C, inactivation of the whole reaction of FAS) [Rendina 2005]
KM in Rattus norvegicus: mutants [Witkowski 2002]
Specific activity in Rattus norvegicus: mutants [Witkowski 2002]
Variants in Rattus norvegicus: C161Q (site-directed mutagenesis, active site Cys mutant, no condensation activity, but 377fold increased decarboxylation activity) [Witkowski 2002]; triple and quadruple mutants of fatty acid synthase complex including mutation sites in the beta-ketoacyl-[acyl-carrier-protein] synthase. e.g. H293A, H331A, K326A,S581A, kinetics, overview [Witkowski 2002]
pH optimum in Rattus norvegicus: 7 (assay at) [Rendina 2005]
Temperature optimum in Rattus norvegicus: 22 °C (assay at room temperature) [Rendina 2005]
Purification in Rattus norvegicus: native fatty acid synthase from liver in several steps including gel filtration as the last step [Rendina 2005]
Names used in Rattus norvegicus: 3-oxoacyl synthase [Rendina 2005]; beta-ketoacyl synthase [Rendina 2005]

Protein in Streptococcus pneumoniae: fabH (P0A3C5) (synthase III, gene fabH) [Khandekar 2001]; studied in [Price 2003]
Reaction and mechanism in Streptococcus pneumoniae: an acyl-[acyl-carrier protein] + a malonyl-[acyl-carrier protein] = a 3-oxoacyl-[acyl-carrier protein] + CO2 + an [acyl-carrier protein] (synthaseIII/FabH: His-Asn-Cys catalytic triad) [Khandekar 2001]; an acyl-[acyl-carrier protein] + a malonyl-[acyl-carrier protein] = a 3-oxoacyl-[acyl-carrier protein] + CO2 + an [acyl-carrier protein] (mechanism, roles of H303, H337, C164) [Price 2003]
Substrates and products in Streptococcus pneumoniae: acetyl-CoA + malonyl-[acyl-carrier protein] -> acetoacyl-[acyl-carrier protein] + CO2 + CoA (synthase III, best substrate) [Khandekar 2001]; synthase III, FabH, has a preference for straight short-chain CoA primers [Khandekar 2001]; saturated acyl-[acyl-carrier protein] + malonyl-[acyl-carrier protein] -> 3-oxoacyl-[acyl-carrier protein] + CO2 + [acyl-carrier protein] (substrate specificity, overview) [Khandekar 2001]
Metals and ions in Streptococcus pneumoniae: Mg2+ [Price 2003]
Inhibitors (-) in Streptococcus pneumoniae: cerulenin [Khandekar 2001]; SB418011 (strong, synthase III) [Khandekar 2001]; thiolactomycin (synthase III; weak) [Khandekar 2001]
KM in Streptococcus pneumoniae: 0.0186 mM for malonyl-[acyl-carrier protein] (synthase III) [Khandekar 2001]; 0.0403 mM for acetyl-CoA (synthase III) [Khandekar 2001]
Specific activity in Streptococcus pneumoniae: 0.005 µmol/min/mg (synthase III) [Khandekar 2001]
Molecular weight in Streptococcus pneumoniae: amino acid sequence alignment [Khandekar 2001]; 60000 Da (synthase III, gel filtration) [Khandekar 2001]
Cloning in Streptococcus pneumoniae: overexpression of His-tagged FabH in Escherichia coli BL21 (DE3) [Khandekar 2001]
Purification in Streptococcus pneumoniae: recombinant His-tagged synthase III from E. coli [Khandekar 2001]

References:
[MacKintosh 1989a] MacKintosh, R.W.; Hardie, D.G.; Slabas, A.R. beta-Ketoacyl-acyl-carrier protein synthase from developing seeds of oilseed rape (Brassica napus) (1989), Biochem. Soc. Trans., 17, 686-687.
[MacKintosh 1989b] MacKintosh, R.W.; Hardie, D.G.; Slabas, A.R. A new assay procedure to study the induction of beta-ketoacyl-ACP synthase I and II, and the complete purification of beta-ketoacyl-ACP synthase I from developing seeds of oilseed rape (Brassica napus) (1989), Biochim. Biophys. Acta, 1002, 114-124.
[Verwoert 1995] Verwoert, I.I.G.S.; van der Linden, K.H.; Walsh, M.C.; Nijkamp, H.J.J.; Stuitje, A.R. Modification of Brassica napus seed oil by expression of the Escherichia coli fabH gene, encoding 3-ketoacyl-acyl carrier protein synthase III (1995), Plant Mol. Biol., 27, 875-886.
[Han 1998] Han, L.; Lobo, S.; Reynolds, K.A. Characterization of beta-ketoacyl-acyl carrier protein synthase III from Streptomyces glaucescens and its role in initiation of fatty acid biosynthesis (1998), J. Bacteriol., 180, 4481-4486.
[Val 2000] Val, D.; Banu, G.; Seshadri, K.; Lindqvist, Y.; Dehesh, K. Re-engineering ketoacyl synthase specificity (2000), Structure, 8, 565-566.
[Smirnova 2001] Smirnova, N.; Reynolds, K.A. Engineered fatty acid biosynthesis in Streptomyces by altered catalytic function of beta-ketoacyl-acyl carrier protein synthase III (2001), J. Bacteriol., 183, 2335-2342.
[Khandekar 2001] Khandekar, S.S.; Gentry, D.R.; Van Aller, G.S.; Warren, P.; Xiang, H.; Silverman, C.; Doyle, M.L.; Chambers, P.A.; Konstantinidis, A.K.; Brandt, M.; Daines, R.A.; Lonsdale, J.T. Identification, substrate specificity, and inhibition of the Streptococcus pneumoniae beta-ketoacyl-acyl carrier protein synthase III (FabH) (2001), J. Biol. Chem., 276, 30024-30030.
[Moche 2001] Moche, M.; Dehesh, K.; Edwards, P.; Lindqvist, Y. The crystal structure of beta-ketoacyl-acyl carrier protein synthase II from Synechocystis sp. at 1.54.ANG. resolution and its relationship to other condensing enzymes (2001), J. Mol. Biol., 305, 491-503.
[Witkowski 2002] Witkowski, A.; Joshi, A.K.; Smith, S. Mechanism of the beta-ketoacyl synthase reaction catalyzed by the animal fatty acid synthase (2002), Biochemistry, 41, 10877-10887.
[He 2002] He, X.; Reynolds, K.A. Purification, characterization, and identification of novel inhibitors of the beta-ketoacyl-acyl carrier protein synthase III (FabH) from Staphylococcus aureus (2002), Antimicrob. Agents Chemother., 46, 1310-1318.
[Olsen 2004] Olsen, J.G.; Rasmussen, A.V.; von Wettstein-Knowles, P.; Henriksen, A. Structure of the mitochondrial beta-ketoacyl-[acyl carrier protein] synthase from Arabidopsis and its role in fatty acid synthesis (2004), FEBS Lett., 577, 170-174.
[Price 2003] Price, A.C.; Rock, C.O.; White, S.W. The 1.3-Angstrom-resolution crystal structure of beta-ketoacyl-acyl carrier protein synthase II from Streptococcus pneumoniae (2003), J. Bacteriol., 185, 4136-4143.
[Yasuno 2004] Yasuno, R.; von Wettstein-Knowles, P.; Wada, H. Identification and molecular characterization of the beta-ketoacyl-[acyl carrier protein] synthase component of the Arabidopsis mitochondrial fatty acid synthase (2004), J. Biol. Chem., 279, 8242-8251.
[Qiu 2005] Qiu, X.; Choudhry, A.E.; Janson, C.A.; Grooms, M.; Daines, R.A.; Lonsdale, J.T.; Khandekar, S.S. Crystal structure and substrate specificity of the beta-ketoacyl-acyl carrier protein synthase III (FabH) from Staphylococcus aureus (2005), Protein Sci., 14, 2087-2094.
[Rendina 2005] Rendina, A.R.; Cheng, D. Characterization of the inactivation of rat fatty acid synthase by C75: inhibition of partial reactions and protection by substrates (2005), Biochem. J., 388, 895-903.
[Lack 2006] Lack, G.; Homberger-Zizzari, E.; Folkers, G.; Scapozza, L.; Perozzo, R. Recombinant expression and biochemical characterization of the unique elongating beta-ketoacyl-acyl carrier protein synthase involved in fatty acid biosynthesis of Plasmodium falciparum using natural and artificial substrates (2006), J. Biol. Chem., 281, 9538-9546.
[Wang 2007] Wang, J.; Kodali, S.; Lee, S.H.; Galgoci, A.; Painter, R.; Dorso, K.; Racine, F.; Motyl, M.; Hernandez, L.; Tinney, E.; Colletti, S.L.; Herath, K.; Cummings, R.; Salazar, O.; Gonzalez, I.; Basilio, A.; Vicente, F.; Genilloud, O.; Pelaez, F.; Jayasuriya, H.; Young, K.; Cully, D.F.; Singh, S.B. Discovery of platencin, a dual FabF and FabH inhibitor with in vivo antibiotic properties (2007), Proc. Natl. Acad. Sci. USA, 104, 7612-7616.
[Wu 2010] Wu, G.; Xue, H. Arabidopsis beta-ketoacyl-[acyl carrier protein] synthase I is crucial for fatty acid synthesis and plays a role in chloroplast division and embryo development (2010), Plant Cell, 22, 3726-3744.
[Morvan 2017] Morvan, C.; Halpern, D.; Kenanian, G.; Pathania, A.; Anba-Mondoloni, J.; Lamberet, G.; Gruss, A.; Gloux, K. The Staphylococcus aureus FASII bypass escape route from FASII inhibitors (2017), Biochimie, 141, 40-46 .
[Yang 2016] Yang, T.; Xu, R.; Chen, J.; Liu, A. beta-Ketoacyl-acyl carrier protein synthase I (KASI) plays crucial roles in the plant growth and fatty acids synthesis in tobacco (2016), Int. J. Mol. Sci., 17, 1287 .